cdh10a (ZFIN:ZDB-GENE-060614-1)
Organism: Danio rerio
Type: Gene Ontology causal activity model

Annotated activities:
- cdh10a has calcium ion binding [PMID 16488669]
- cdh10a acts causally upstream of or within cell adhesion [PMID 16488669]
Other statements:
- cdh10a (located in membrane) [PMID 16488669]